Pathway: pyrroloquinoline quinone biosynthesis
Organism: Xanthomonas oryzae pv. oryzae (strain MAFF 311018)

Class: Cofactor biosynthesis

Member: Coenzyme PQQ synthesis protein B, gene pqqB (XOO1636), UniProt Q2P4Y6
  Function: May be involved in the transport of PQQ or its precursor to the periplasm.
  Evidence for the pathway: by sequence model
Member: Pyrroloquinoline-quinone synthase, gene pqqC (XOO1635), UniProt Q2P4Y7, EC 1.3.3.11
  6-(2-amino-2-carboxyethyl)-7,8-dioxo-1,2,3,4,7,8-hexahydroquinoline-2,4-dicarboxylate + 3 O2 = pyrroloquinoline quinone + 2 H2O2 + 2 H2O + H(+) [RHEA:10692]
  Function: Ring cyclization and eight-electron oxidation of 3a-(2-amino-2-carboxyethyl)-4,5-dioxo-4,5,6,7,8,9-hexahydroquinoline-7,9-dicarboxylic-acid to PQQ.
  Evidence for the pathway: by sequence model
Member: PqqA binding protein, gene pqqD (XOO1634), UniProt Q2P4Y8
  Function: Functions as a PqqA binding protein and presents PqqA to PqqE, in the pyrroloquinoline quinone (PQQ) biosynthetic pathway.
  Evidence for the pathway: by sequence model
Member: PqqA peptide cyclase, gene pqqE (XOO1633), UniProt Q2P4Y9, EC 1.21.98.4
  [PQQ precursor protein] + S-adenosyl-L-methionine = E-Y cross-linked-[PQQ precursor protein] + 5'-deoxyadenosine + L-methionine + H(+) [RHEA:56836]
  Cofactors: [4Fe-4S] cluster
  Function: Catalyzes the cross-linking of a glutamate residue and a tyrosine residue in the PqqA protein as part of the biosynthesis of pyrroloquinoline quinone (PQQ).
  Evidence for the pathway: by sequence model
